GPR83: pathway-derived functional interactions
Reactome functional interaction network. Organism: Homo sapiens.

GPR83 is acted on by [catalysis, same complex, shared input] GNAS, GNB1, GNG2.
GPR83 is acted on by [catalysis, shared input] ADORA2B.